Relations of Homo sapiens C1orf226 in Comparative Toxicogenomics Database, through Pathway Commons
Gene-to-gene relations here were derived automatically, often by joining two papers through a shared chemical. They need not mean that one gene acts on the other.

C1orf226 has its state changed by OGA.
C1orf226 is affected by FR900359 [PMID 37730182]; caffeine [PMID 35688186]; coumarin [PMID 35688186]; enzyme inhibitor [PMID 23301498]; quercetin [PMID 35688186].